Organism: Homo sapiens
Source: UniProt family, family

Members (7):
- DSP, EPPK1, EVPL, EVPLL, MACF1, PLEC, PPL

Category: Plakin or cytolinker